MNXR204123: reaction in the MetaNetX namespace

Reaction: acetyl-CoA + acyl carrier protein = Acetyl-ACP + CoA
Not balanced or not checked.
Compounds:
- acetyl-CoA (MNXM1104266; chebi:57288), C23H34N7O17P3S, charge -4, SMILES CC(=O)SCCNC(=O)CCNC(=O)[C@H](O)C(C)(C)COP(=O)([O-])OP(=O)([O-])OC[C@H]1O[C@@H](N2C=NC3=C2N=CN=C3N)[C@H](O)[C@@H]1OP(=O)([O-])[O-]
- acyl carrier protein (MNXM1563620; vmhM:ACP), H4S*, charge 0, SMILES [H]S[*]([H])([H])[H]
- Acetyl-ACP (MNXM1563880; vmhM:acACP), C2H3OS*, charge 0, SMILES [*]SC(C)=O
- CoA (MNXM727276; chebi:57287), C21H32N7O16P3S, charge -4, SMILES CC(C)(COP(=O)([O-])OP(=O)([O-])OC[C@H]1O[C@@H](N2C=NC3=C2N=CN=C3N)[C@H](O)[C@@H]1OP(=O)([O-])[O-])[C@@H](O)C(=O)NCCC(=O)NCCS

The same reaction in each source database:
- VMH ACOATA: Acetyl-CoA + acyl carrier protein => Coenzyme A + Acetyl-ACP
